# 3,4-Dihydroxyphthalate
KEGG compound C03223
Also called: 3,4-Dihydroxyphthalic acid

Properties:
Formula: C8H6O6
Exact mass: 198.0164
Mol weight: 198.13

Reactions:
3,4-Dihydroxyphthalate <=> 3,4-Dihydroxybenzoate + CO2 (R01634, EC 4.1.1.69)
Phthalate 3,4-cis-dihydrodiol + NAD+ <=> 3,4-Dihydroxyphthalate + NADH + H+ (R09228, EC 1.3.1.-)

Pathways:
Polycyclic aromatic hydrocarbon degradation (map00624)
Metabolic pathways (map01100)
Microbial metabolism in diverse environments (map01120)
Degradation of aromatic compounds (map01220)

Modules:
Phthalate degradation, phthalate => protocatechuate (M00636)

Cross-references:
CAS: 82784-82-5
PubChem: 6095
ChEBI: 17416
J-GLOBAL: J663.860K
